N-acetylmuramate in an organism that the file does not name
Subsystem of OptFlux repository model iBif452, a genome-scale metabolic model of an organism that the file does not name. It holds 2 reactions and 1 gene.

reaction | equation | compartment | EC | gene rule | PMID
N-acetylmuramate transport via diffusion (extracellular to periplasm) | N-Acetylmuramate_C11H19NO8 [boundary] => N-Acetylmuramate_C11H19NO8 [extraorganism] | several | - | BIFADO_00369 | -
N-acetylmuramate transport via PEP:Pyr PTS (periplasm) | Phosphoenolpyruvate_C3H5O6P [cytosol] + N-Acetylmuramate_C11H19NO8 [extraorganism] => Pyruvate_C3H4O3 [cytosol] + N-acetylmuramate 6-phosphate_C11H17NO11P [cytosol] | several | - | BIFADO_00369 | -